One subsystem of OptFlux repository model iCyh755, a genome-scale metabolic model of an organism that the file does not name: 1 reaction and 2 genes.
The model file names no subsystems; reactions are grouped by the subsystem or pathway that their identifiers have in BiGG, VMH, KEGG or MetaCyc, so a group may be only a fragment of its pathway.

reaction | equation | compartment | EC | gene rule | PMID
GTP cyclohydrolase I | H2O + GTP → H+ + Formate + 7,8-Dihydroneopterin 3'-triphosphate | cytosol | 3.5.4.16 | Cyan8802_0890 or Cyan8802_0939 | -

Genes: Cyan8802_0890, Cyan8802_0939

Subsystem: superpathway of chorismate metabolism